FOXF1 (forkhead box F1)
Signalling relations curated in SPIKE. Organism: Homo sapiens.

- Upstream: FOXM1 regulates (effect not stated) FOXF1 by transcription regulation [Kim 2005, PMID 15817462]